# NLRP1 mutation
KEGG variant 22861v1, Homo sapiens
Type: Gain of function
Gene: NLRP1  NLR family pyrin domain containing 1

Variations
  mutations; OmimVar: 606636

Networks
  NLR signaling (nt06521)

Diseases
  Vitiligo (H01372)
  NLRP1-associated autoinflammation with arthritis and dyskeratosis (H02588)

References
  Masumoto J et al. Molecular biology of autoinflammatory diseases. Inflamm Regen 41:33 (2021) doi:10.1186/s41232-021-00181-8
  Manthiram K et al. The monogenic autoinflammatory diseases define new pathways in human innate immunity and inflammation. Nat Immunol 18:832-842 (2017) doi:10.1038/ni.3777
  Levandowski CB et al. NLRP1 haplotypes associated with vitiligo and autoimmunity increase interleukin-1beta processing via the NLRP1 inflammasome. Proc Natl Acad Sci U S A 110:2952-6 (2013) doi:10.1073/pnas.1222808110
